Organism: Coxiella burnetii (strain RSA 331 / Henzerling II)

Sub-pathway: CMP-3-deoxy-D-manno-octulosonate from 3-deoxy-D-manno-octulosonate and CTP
Step 1 of 1: 3-deoxy-manno-octulosonate cytidylyltransferase, gene kdsB (COXBURSA331_A0589), UniProt A9NBW9, EC 2.7.7.38
  3-deoxy-alpha-D-manno-oct-2-ulosonate + CTP = CMP-3-deoxy-beta-D-manno-octulosonate + diphosphate [RHEA:23448]
  Location: Cytoplasm
  Function: Activates KDO (a required 8-carbon sugar) for incorporation into bacterial lipopolysaccharide in Gram-negative bacteria.
  Evidence for the pathway: by sequence model

Pathway: CMP-3-deoxy-D-manno-octulosonate biosynthesis (nucleotide-sugar biosynthesis) in Coxiella burnetii (strain RSA 331 / Henzerling II).
